IL4R (Homo sapiens): relations recorded in Comparative Toxicogenomics Database
Gene-to-gene relations here were derived automatically, often by joining two papers through a shared chemical. They need not mean that one gene acts on the other.

IL4R has its expression controlled by IL4; TP73 [PMID 14678968].
IL4R has its state changed by IL4 [PMID 8124718, 8624803, 11714803, 23124025].
IL4R is affected by 17beta-estradiol [PMID 12469912, 20660070, 22217510, 22574217, 23019147, 31614463]; 4-hydroxyphenyl retinamide [PMID 16570282]; 5-aza-2'-deoxycytidine [PMID 17145863]; 6alpha-methylprednisolone [PMID 11997017]; 8-Br-cAMP [PMID 20147733]; Arsenic [PMID 25304211]; Arsenic Trioxide [PMID 12243866, 22521957]; CGP 52608 [PMID 28238834]; CH-223191 [PMID 29753051]; GW 4064 [PMID 31437187]; Glyphosate [PMID 31295307]; N(alpha)-methyl-L-tryptophan [PMID 31054353]; N,N,N',N'-tetrakis(2-pyridylmethyl)ethylenediamine [PMID 12756304, 19013360]; N-acetyl-L-cysteine [PMID 29753051]; Selenium [PMID 19244175]; Vitamin E [PMID 19244175]; Zinc deficiency [PMID 22171008]; aflatoxin B1 [PMID 30157460]; all-trans-retinoic acid [PMID 33167477]; aripiprazole [PMID 31476115]; belinostat [PMID 27188386]; benzene [PMID 14673790, 15929907, 19162166]; benzo[a]pyrene [PMID 21632981, 26238291, 27901495, 30157460]; benzo[e]pyrene [PMID 30157460]; benzoates [PMID 29472718].
IL4R is affected by bis(2-chloroethyl) sulfide [PMID 16173061, 18988085]; bis(2-ethylhexyl) phthalate [PMID 31163220]; bisphenol A [PMID 25181051, 30903817]; budesonide [PMID 15679716]; calcitriol [PMID 16002434, 21592394]; carbamazepine [PMID 25979313]; cisplatin [PMID 14678968, 27594783]; cobalt dichloride [PMID 19320972]; copper(II) sulfate [PMID 19549813]; crocidolite asbestos [PMID 25757056]; cyclosporin A [PMID 25562108]; dexamethasone [PMID 25047013]; diallyl trisulfide [PMID 34995734]; diethylstilbestrol [PMID 19371625]; doxorubicin [PMID 29803840]; ethyl methanesulfonate [PMID 23649840]; formaldehyde [PMID 23649840]; genistein [PMID 16705744, 23019147]; hydrogen peroxide [PMID 20044591]; imatinib methanesulfonate [PMID 21935477]; lead(0) [PMID 31636367]; lipopolysaccharide [PMID 31059760]; methapyrilene [PMID 30157460]; methotrexate [PMID 21678067]; nickel atom [PMID 24768652, 25583101].
IL4R is affected by norethisterone acetate [PMID 22217510]; ozone [PMID 26667333, 31476115]; paracetamol [PMID 26690555, 31059760]; progesterone [PMID 20660070]; quercetin [PMID 15309432]; raloxifene hydrochloride [PMID 14699072]; simvastatin [PMID 18453621]; sodium arsenite [PMID 34032870]; sulforaphane [PMID 26833863]; sunitinib [PMID 31533062]; tamoxifen [PMID 14699072]; tert-butyl hydroperoxide [PMID 15336504]; testosterone [PMID 21592394]; triclosan [PMID 30510588]; tris(2-butoxyethyl) phosphate [PMID 29024780]; zearalenone [PMID 19371625]; zinc sulfate [PMID 12756304].
IL4R is in a complex with RORA; TP73.